1,6-anhydro-N-acetylmuramate degradation in Pseudomonas paraeruginosa (strain DSM 24068 / PA7) (Pseudomonas aeruginosa (strain PA7))

Class: Amino-sugar metabolism

Member: Anhydro-N-acetylmuramic acid kinase, gene anmK (PSPA7_0807), UniProt A6UZG7, EC 2.7.1.170
  1,6-anhydro-N-acetyl-beta-muramate + ATP + H2O = N-acetyl-D-muramate 6-phosphate + ADP + H(+) [RHEA:24952]
  Evidence for the pathway: by sequence model
